Biotin metabolism in Plasmodium cynomolgi strain B
Subsystem of iAM_Pc455, a genome-scale metabolic model of Plasmodium cynomolgi strain B. It holds 1 reaction and 2 genes.
The model file names no subsystems; reactions are grouped by the subsystem or pathway that their identifiers have in BiGG, VMH, KEGG or MetaCyc, so a group may be only a fragment of its pathway.

1. Biotin acetyl CoA carboxylase ligase, EC 6.3.4.10, 6.2.1.11, 6.3.4.15, 6.3.4.11, 6.3.4.9
   ATP + Biotin + H+ -> Biotinyl 5 AMP + Diphosphate  (cytosol)
   Genes: PCYB_062100 or PCYB_124540

Genes: PCYB_062100, PCYB_124540